Probable GTPase ArgK (argK, b2918, UniProt P27254)

Organism: Escherichia coli K-12 MG1655
EC: 3.6.5.-
General function: metabolic process
Specific function: Binds and cleaves GTP.

Gene Ontology
Function: ATP binding; GTP binding; GTPase activity; intracellular; membrane; metabolic process; phosphorelay sensor kinase activity